Possible Homo sapiens genes, matched automatically to the figure's text: GRIA3, GRIA1, GRIA2, DLG4, DLG2, CAMK2B, RHO, DGCR8, MTOR, CAMK2G, MIR185, VAMP2, GSK3B, BSN, TBX1, HIRA, COMT, TXNRD2

Caption: Schematic model summarizing the findings of the proteomic and metabonomic profiling analyses. Green boxes: altered levels of molecules determined by proteomic or metabonomic profiling. Orange boxes: altered pathways determined by in silico pathway analysis using IPKB or gene set enrichment analysis. Increased levels of O-GlcNAc transferase subunit p110 (OGT1) lead to abnormal O-GlcNAcylation, which affects chromatin remodelling and transcriptional regulation. Levels of the OGT1 substrate UDP-GlcNac are generated by glycolysis and gluconeogenesis (both found to be enriched). Both glutamatergic and Ca2+signalling are mainly affected in the hippocampus (HPC). (R)=regulates. IPKB, Ingenuity Protein Knowledge Base; PFC, prefrontal cortex.
Paper: System-based proteomic and metabonomic analysis of the Df(16)A+/− mouse identifies potential miR-185 targets and molecular pathway alterations. H Wesseling, et al. Mol Psychiatry. 2017 Mar;22(3):384-395. PMC5322275, F3
Pathway figure: Schematic model summarizing the findings of the proteomic and metabonomic profiling analyses
